Three major pathways in which ABCA1 and HDL might be involved
ABCA1 plays no role in the centripetal movement of cholesterol from peripheral tissues to the liver and intestine in the mouse. Chonglun Xie, et al. J Lipid Res. 2009 Jul;50(7):1316-1329. PMC2694331, Fig. 8

Three major pathways in which ABCA1 and HDL might be involved. The first (A) represents the centripetal movement of cholesterol out of the parenchymal cells of the peripheral organs during plasma membrane sterol turnover. The contribution of synthesis and LDL-C uptake to this normal turnover is shown for both the abca1+/+ (numbers without parentheses) and abca1−/− (numbers in parentheses) animals. Also shown are the rates of cholesteryl ester movement from HDL to the liver and the rates of total sterol excretion in the feces. The second pathway (B) represents reverse cholesterol transport from primarily macrophages in the periphery. These flux rates are very small and essentially unmeasurable. Finally, the third pathway (C) illustrates the role of ABCA1 in transferring cholesterol and phospholipids from cells of the liver and small bowel to newly synthesized apoAI in order to prevent its rapid degradation and excretion by the kidneys. Again, this flux is presumably very small.
